nfe2 (ZFIN:ZDB-GENE-030124-1)
Organism: Danio rerio
Type: Gene Ontology causal activity model

Annotated activities:
- nfe2 acts causally upstream of or within regulation of primitive erythrocyte differentiation [mutant phenotype: PMID 27716579]
- nfe2 acts causally upstream of or within swim bladder inflation [mutant phenotype: PMID 24298298]
- nfe2 acts causally upstream of or within regulation of DNA-templated transcription [curator inference: PMID 12388799]
- nfe2 acts causally upstream of or within otic vesicle morphogenesis [mutant phenotype: PMID 24298298]
- nfe2 acts causally upstream of or within blood coagulation [genetic interaction: PMID 30663848]
- nfe2 acts causally upstream of or within regulation of response to oxidative stress [mutant phenotype: PMID 27716579]
- nfe2 has protein heterodimerization activity [physical interaction: PMID 15207702]
Other statements:
- nfe2 (contributes to DNA binding) [physical interaction: PMID 15207702]
- nfe2 (contributes to sequence-specific DNA binding) [physical interaction: PMID 12388799]
- nfe2 (located in nucleus) [curator inference: PMID 12388799]
- nfe2 (part of transcription regulator complex) [direct assay: PMID 15207702]